One subsystem of iLF82_1304, a genome-scale metabolic model of Escherichia coli LF82: 8 reactions and 4 genes.

1. Glucosyltransferase I LPS R1 core synthesis
   R1 glucosyl inner core oligosaccharide lipid A with laurate + UDPglucose -> R1 glucosyl glucosyl inner core oligosaccharide lipid A with laurate + H+ + UDP  (cytosol)
   Genes: LF82_559

2. Galactosyltransferase I  LPS R1 core synthesis
   R1 glucosyl glucosyl glucosyl inner core oligosaccharide lipid A with laurate + UDPgalactose -> R1 galactosyl glucosyl glucosyl glucosyl inner core oligosaccharide lipid A with laurate + H+ + UDP  (cytosol)
   Genes: LF82_562

3. Galactosyltransferase II  LPS R1 core synthesis
   R1 galactosyl glucosyl glucosyl glucosyl inner core oligosaccharide lipid A with laurate + UDPgalactose -> Core oligosaccharide lipid A with laurate + H+ + UDP  (cytosol)
   Genes: LF82_560

4. LPS heptose kinase II  LPS core synthesis
   ATP + Heptosyl phospho heptosyl heptosyl kdo2 lipidA with laurate -> ADP + H+ + R1 inner core oligosaccharide lipid A E coli with laurate  (cytosol)
   Genes: LF82_561

5. LPS heptose kinase II  LPS core synthesis
   ATP + Heptosyl-phospho-heptosyl-heptosyl-kdo2-lipidA -> ADP + H+ + R1 inner core oligosaccharide lipid A E coli  (cytosol)
   Genes: LF82_561

6. Glucosyltransferase I LPS R1 core synthesis
   R1 glucosyl inner core oligosaccharide lipid A + UDPglucose -> R1 glucosyl glucosyl inner core oligosaccharide lipid A + H+ + UDP  (cytosol)
   Genes: LF82_559

7. Galactosyltransferase I  LPS R1 core synthesis
   R1 glucosyl glucosyl glucosyl inner core oligosaccharide lipid A + UDPgalactose -> R1 galactosyl glucosyl glucosyl glucosyl inner core oligosaccharide lipid A + H+ + UDP  (cytosol)
   Genes: LF82_562

8. Galactosyltransferase II  LPS R1 core synthesis
   R1 galactosyl glucosyl glucosyl glucosyl inner core oligosaccharide lipid A + UDPgalactose -> Core oligosaccharide lipid A + H+ + UDP  (cytosol)
   Genes: LF82_560

Subsystem: Lipopolysaccharide Biosynthesis,  Recycling